Reactions of a pathway with the enzymes measured for them
1. LL-2,6-Diaminoheptanedioate <-> meso-2,6-Diaminoheptanedioate
   diaminopimelate epimerase (EC 5.1.1.7): Escherichia coli dapF (P0A6K1); Mycobacterium tuberculosis dapF (P9WP19); Thermotoga maritima dapF (Q9X1L0)
2. L-Arginine <-> D-Arginine
3. L-Glutamate <-> D-Glutamate
   glutamate racemase (EC 5.1.1.3): Aquifex pyrophilus murI (P56868); Bacillus anthracis Q81LA8, Q81UL8; Enterococcus faecalis murI (Q836J0); Enterococcus faecium; Escherichia coli murI (P22634); Helicobacter pylori murI (P56068); Lactobacillus fermentum murI (Q03469); Staphylococcus aureus; Streptococcus pyogenes; Thermotoga maritima aar (Q9X0Z7); Wolbachia pipientis aar (Q73GL9)
   inhibitors (-): (2R,4S)-2-Amino-4-(2-naphthyl)methyl pentanedioic acid; (2R,4S,E)-2-Amino-4-(3-phenylprop-2-enyl)pentanedioic acid; (4R,2S)-2-Cinnamyl-4-amino-5-hydroxypentanoic acid; 7-Isobutyl-5-methyl-2-(1-naphthylmethyl)-3-pyridin-4-yl-2H-pyrazolo[3,4-d]pyrimidine-4,6(5H,7H)-dione
   cofactors: Pyridoxal phosphate
4. L-Aspartate <-> D-Aspartate
   aspartate racemase (EC 5.1.1.13): Bifidobacterium bifidum mar (Q5NU23); Enterococcus hirae; Pyrococcus horikoshii PH0670 (O58403)
   inhibitors (-): Citrate
5. L-Glutamine <-> D-Glutamine
6. L-Glutamine + D-Proline <-> Linatine
7. L-Serine <-> D-Serine
   alanine racemase (EC 5.1.1.1): Geobacillus stearothermophilus alr (P10724); Streptomyces lavendulae
   serine racemase (EC 5.1.1.18): Homo sapiens SRR (Q9GZT4); Pyrococcus horikoshii PH0782 (O58478); Rattus norvegicus Srr (Q76EQ0)
   activators (+): ATP; Mg2+
   inhibitors (-): Malonate
   cofactors: Pyridoxal phosphate
8. L-Methionine <-> D-Methionine
   amino-acid racemase (EC 5.1.1.10): Pyrococcus horikoshii PH0138 (O57878)
   cofactors: Pyridoxal phosphate
9. L-Ornithine <-> D-Ornithine
   ornithine racemase (EC 5.1.1.12): Thermotoga maritima TM_1597 (Q9X1T3)
   cofactors: Pyridoxal phosphate
10. ATP + H2O + L-Phenylalanine <-> Diphosphate + AMP + D-Phenylalanine
11. L-Cysteine <-> D-Cysteine
12. L-Proline <-> D-Proline
   4-hydroxyproline epimerase (EC 5.1.1.8): Pseudomonas putida Pput_1285 (A5VZY6)
   proline racemase (EC 5.1.1.4): Trypanosoma cruzi PA45-A (Q4DA80), PA45-B (Q868H8)
   inhibitors (-): Pyrrole-2-carboxylate
13. L-Threonine <-> D-Threonine
14. ATP + D-Alanine + Poly(ribitol phosphate) <-> Diphosphate + AMP + O-D-Alanyl-poly(ribitol phosphate)
15. ATP + D-Glutamate + UDP-N-acetylmuramoyl-L-alanine <-> ADP + Phosphate + UDP-N-acetylmuramoyl-L-alanyl-D-glutamate
   UDP-N-acetylmuramoyl-L-alanine---D-glutamate ligase (EC 6.3.2.9): Enterococcus faecalis murD (O07108); Escherichia coli murD (P14900); Haemophilus influenzae murD (P45063); Staphylococcus aureus murD (P0A091)
   activators (+): Acetate; Formate
   inhibitors (-): Acetate; Formate; [1(6-uridine diphospho)hexanamido](2,4-dicarboxybutyl)phosphinate
   cofactors: Mg2+
16. 5-Aminopentanoate + Lipoate <-> D-Proline + Dihydrolipoate
17. Urea + 5-Amino-2-oxopentanoate <-> H2O + 5-Guanidino-2-oxopentanoate
18. trans-4-Hydroxy-L-proline <-> cis-4-Hydroxy-D-proline
   4-hydroxyproline epimerase (EC 5.1.1.8): Agrobacterium tumefaciens Atu4684 (A9CH01), Atu0398 (A9CKB4); Agrobacterium vitis Avi_0518 (B9JQV3); Bacillus cereus BCE_0994 (Q73CS0); Bacillus thuringiensis prdF (Q6HMS9); Brucella melitensis biotype 1 BMEI1586 (Q8YFD6); Burkholderia multivorans prdF (A9AKG8), prdF (A9AQW9); Burkholderia thailandensis BTH_II2067 (Q2T3J4); Chromobacterium violaceum CV_2826 (Q7NU77); Chromohalobacter salexigens Csal_2339 (Q1QV19); Labrenzia aggregata SIAM614_28492 (A0NXQ7); Labrenzia alexandrii SADFL11_2813 (B9R4E3); Ochrobactrum anthropi Oant_0439 (A6WW16), Oant_1111 (A6WXX7); Paracoccus denitrificans hypF (A1BBM5); Pseudomonas putida Pput_1285 (A5VZY6); Rhizobium etli RHE_CH00452 (Q2KD13); Rhizobium meliloti RB0260 (Q92WR9); Shewanella loihica Shew_2363 (A3QFI1); Streptosporangium roseum Sros_6004 (D2AV87); Xanthomonas campestris XCC2415 (Q8P833)
19. Acetyl-CoA + D-Phenylalanine <-> Coenzyme A + N-Acetyl-D-phenylalanine
20. ATP + D-Alanine + Alanyl-poly(glycerolphosphate) <-> ADP + Phosphate + D-Alanyl-alanyl-poly(glycerolphosphate)
   D-alanine---alanyl-poly(glycerolphosphate) ligase (EC 6.3.2.16): Lactobacillus casei; Streptococcus pyogenes
   activators (+): Mg2+
   inhibitors (-): D-2-Aminobutanoylhydroxamate; D-2-Aminobutyrate; D-Alaninamide; D-Alanine hydroxamate; D-Alaninol; D-Serine
   cofactors: Mg2+
21. H2O + D-Phenylalanine + Acceptor <-> NH3 + Phenylpyruvate + Reduced acceptor
22. meso-2,6-Diaminoheptanedioate <-> L-Lysine + CO2
   diaminopimelate decarboxylase (EC 4.1.1.20): Escherichia coli lysA (P00861); Methanocaldococcus jannaschii lysA (Q58497); Staphylococcus aureus lysA (Q5HG20); Vibrio vulnificus A0A3Q0L347
   inhibitors (-): 1,6-Diaminohexane; 1,7-Diaminoheptane; Adipate; Azelaic acid; Cadaverine; Hexanoate
   cofactors: Pyridoxal phosphate
23. H2O + O2 + D-Arginine <-> NH3 + H2O2 + 5-Guanidino-2-oxopentanoate
   D-amino-acid oxidase (EC 1.4.3.3): Caenorhabditis elegans daao-1 (Q95XG9); Homo sapiens DAO (P14920); Sus scrofa DAO (P00371)
   cofactors: FAD
24. 2-Oxo acid + D-Arginine <-> D-Amino acid + 5-Guanidino-2-oxopentanoate
25. H2O + O2 + D-Glutamate <-> NH3 + H2O2 + 2-Oxoglutarate
   D-amino-acid oxidase (EC 1.4.3.3): Rhodosporidium toruloides DAO1 (P80324)
   D-aspartate oxidase (EC 1.4.3.1): Caenorhabditis elegans ddo-3 (O01739), ddo-1 (O45307), ddo-2 (Q19564); Homo sapiens DDO (Q99489)
   cofactors: FAD
26. D-Glutamate <-> H2O + 5-Oxo-D-proline
27. H2O + O2 + D-Aspartate <-> NH3 + H2O2 + Oxaloacetate
   D-amino-acid oxidase (EC 1.4.3.3): Rhodosporidium toruloides DAO1 (P80324)
   D-aspartate oxidase (EC 1.4.3.1): Caenorhabditis elegans ddo-3 (O01739), ddo-1 (O45307), ddo-2 (Q19564); Homo sapiens DDO (Q99489)
   cofactors: FAD
28. H2O + D-Glutamine <-> NH3 + D-Glutamate
29. D-Serine <-> Pyruvate + NH3
   diaminopropionate ammonia-lyase (EC 4.3.1.15): Escherichia coli ygeX (P66899); Salmonella typhimurium dpaL (P40817)
   D-serine ammonia-lyase (EC 4.3.1.18): Delftia sp. dthadh (B2DFG5); Saccharomyces cerevisiae DSD1 (P53095)
   cofactors: Zn2+
30. Pyruvate + D-Methionine <-> L-Alanine + 4-Methylthio-2-oxobutanoate
31. H2O + O2 + D-Ornithine <-> NH3 + H2O2 + 5-Amino-2-oxopentanoate
32. 2-Oxo acid + D-Ornithine <-> D-Amino acid + 5-Amino-2-oxopentanoate
33. D-Ornithine <-> Bacitracin
34. D-Ornithine <-> (2R,4S)-2,4-Diaminopentanoate
35. D-Ornithine <-> 2,4-Diaminopentanoate
36. 2-Oxoglutarate + D-Phenylalanine <-> Phenylpyruvate + D-Glutamate
37. H2O + D-Cysteine <-> Pyruvate + NH3 + Hydrogen sulfide
38. O2 + D-Proline <-> H2O2 + 1-Pyrroline-2-carboxylate
   D-amino-acid oxidase (EC 1.4.3.3): Rhodosporidium toruloides DAO1 (P80324)
   glycine oxidase (EC 1.4.3.19): Bacillus subtilis thiO (O31616)
39. O2 + cis-4-Hydroxy-D-proline <-> H2O2 + 1-Pyrroline-4-hydroxy-2-carboxylate
40. L-Lysine <-> D-Lysine
   lysine racemase (EC 5.1.1.5): Thermotoga maritima dapF (Q9X1L0), TM_1597 (Q9X1T3)
   amino-acid racemase (EC 5.1.1.10): Bacillus subtilis racX (P32960)
   cofactors: Pyridoxal phosphate
41. Pyruvate + D-Amino acid <-> D-Alanine + 2-Oxo acid
42. 2-Oxoglutarate + D-Alanine <-> Pyruvate + D-Glutamate
   D-amino-acid transaminase (EC 2.6.1.21): Arabidopsis thaliana DAAT (Q8L493); Bacillus sp. dat (P19938); Lysinibacillus sphaericus dat (P54693)
   alanine transaminase (EC 2.6.1.2): Rattus norvegicus Gpt (P25409)
   inhibitors (-): D-Penicillamine
   cofactors: Pyridoxal phosphate
43. L-Alanine <-> D-Alanine
   alanine racemase (EC 5.1.1.1): Bacillus subtilis; Enterococcus faecalis; Escherichia coli alr (P0A6B4); Geobacillus stearothermophilus alr (P10724); Mycobacterium avium alr (Q9L888); Mycobacterium tuberculosis alr (P9WQA9); Pelagibacter ubique metC (Q4FME3); Pseudomonas aeruginosa; Pseudomonas fluorescens; Pyrococcus horikoshii PH0782 (O58478); Salmonella enteritidis A0A6C7HRU5, A0A6C7HV45, A0A6C7HVY8; Salmonella typhimurium dadX (P06191); Streptomyces lavendulae; Thermotoga maritima aar (Q9X0Z7), TM_1597 (Q9X1T3); Treponema denticola; Wolbachia pipientis aar (Q73GL9)
   D-amino-acid transaminase (EC 2.6.1.21): Bacillus sp. dat (P19938)
   amino-acid racemase (EC 5.1.1.10): Pyrococcus horikoshii PH0138 (O57878)
   inhibitors (-): 3-Chloro-D-alanine; 3-Chloro-L-alanine; 3-Fluoro-D-alanine; 3-Fluoro-L-alanine; O-Acetyl-D-serine; O-Carbamyl-D-serine
   cofactors: Pyridoxal phosphate
44. 5-Amino-2-oxopentanoate <-> H2O + 1-Pyrroline-2-carboxylate
45. NAD+ + H2O + (2R,4S)-2,4-Diaminopentanoate <-> NADH + H+ + NH3 + 2-Amino-4-oxopentanoate
46. H2O + NADP+ + (2R,4S)-2,4-Diaminopentanoate <-> H+ + NADPH + NH3 + 2-Amino-4-oxopentanoate
47. H2O + NADP+ + 2,4-Diaminopentanoate <-> H+ + NADPH + NH3 + 2-Amino-4-oxopentanoate
48. NAD+ + H2O + 2,4-Diaminopentanoate <-> NADH + H+ + NH3 + 2-Amino-4-oxopentanoate
49. H2O + 1-Pyrroline-4-hydroxy-2-carboxylate <-> NH3 + 2,5-Dioxopentanoate
50. H2O + 1-Pyrroline-4-hydroxy-2-carboxylate <-> 2-Oxo-4-hydroxy-5-aminovalerate
51. 1-Pyrroline-4-hydroxy-2-carboxylate <-> H2O + Pyrrole-2-carboxylate
52. D-Lysine <-> 2,5-Diaminohexanoate
   beta-lysine 5,6-aminomutase (EC 5.4.3.3): Clostridium sticklandii kamE (E3PRJ4), kamD (E3PRJ5)
   cofactors: Coenzyme B12; Pyridoxal phosphate
53. ATP + 2 D-Alanine <-> ADP + Phosphate + D-Alanyl-D-alanine
   D-alanine---D-alanine ligase (EC 6.3.2.4): Enterococcus faecalis vanB (Q06893); Enterococcus faecium vanA (P25051); Salmonella typhimurium
   inhibitors (-): Aminoalkyl phosphinate; Cycloserine
54. H2O + NADP+ + 2,5-Dioxopentanoate <-> H+ + NADPH + 2-Oxoglutarate
   2,5-dioxovalerate dehydrogenase (EC 1.2.1.26): Acinetobacter baylyi ACIAD0131 (Q6FFQ0); Azospirillum brasilense LhpG (Q08IB7), Q08IC0, araE (Q1JUP4); Pseudomonas putida PP_3602 (Q88GW5)
   aldehyde dehydrogenase (NAD+) (EC 1.2.1.3): Bacillus subtilis gucD (P42236)
55. NAD+ + H2O + 2,5-Diaminohexanoate <-> NADH + H+ + NH3 + 2-Amino-5-oxohexanoate
56. H2O + NADP+ + 2,5-Diaminohexanoate <-> H+ + NADPH + NH3 + 2-Amino-5-oxohexanoate

Pathway: D-Amino acid metabolism (SABIO-RK).